Regulon: Fnr regulon
Species: Proteus mirabilis HI4320
Database: RegPrecise 3
Biological process: Energy metabolism; Anaerobic metabolism
Effector: Oxygen
Regulator family: CRP
Regulator locus tag: PMI1203
Regulog: Fnr - Enterobacteriales
Regulator type: Transcription factor
Regulation mode: activator (repressor)
Size: 122 genes in 50 operons
Method: comparative genomics reconstruction; positions are relative to the first gene's start codon

Regulated operons:
Operon cydA-cydB
  Site: TTGATGTGGGTCAA at -312 (score 4.5)
  cydA (PMI0573): Cytochrome d ubiquinol oxidase subunit I (EC 1.10.3.-)
  cydB (PMI0574): Cytochrome d ubiquinol oxidase subunit II (EC 1.10.3.-)
Operon upp-uraA2
  Site: TTGATCAATATCAA at -97 (score 5.1)
  upp (PMI1574): Uracil phosphoribosyltransferase (EC 2.4.2.9)
  uraA2 (PMI1573): Uracil permease
Operon narX-narL
  Site: ATGATCTGCATCAA at -235 (score 4.5)
  narX (PMI3569): Nitrate/nitrite sensor protein NarX (EC 2.7.3.-)
  narL (PMI3568): Nitrate/nitrite response regulator protein NarL, LuxR family
Operon ung
  Sites: TTGATAAATATCAA at -221 (score 5.1); TTGTTTTAAATCAA at -168 (score 5.2)
  ung (PMI1899): Uracil-DNA glycosylase (EC 3.2.2.27)
Operon nqrA-nqrB-nqrC-nqrD-nqrE-nqrF
  Site: TTGAGCTAAATCAC at -205 (score 4.2)
  nqrA (PMI0352): Na-translocating NADH-quinone reductase, subunit A (EC 1.6.5.-)
  nqrB (PMI0353): Na-translocating NADH-quinone reductase, subunit B (EC 1.6.5.-)
  nqrC (PMI0354): Na-translocating NADH-quinone reductase, subunit C (EC 1.6.5.-)
  nqrD (PMI0355): Na-translocating NADH-quinone reductase, subunit D (EC 1.6.5.-)
  nqrE (PMI0356): Na-translocating NADH-quinone reductase, subunit E (EC 1.6.5.-)
  nqrF (PMI0357): Na-translocating NADH-quinone reductase, subunit F (EC 1.6.5.-)
Operon hcp-hcr
  Site: TTGCGTTAGATCAA at -131 (score 4.4)
  hcp (PMI2112): Hydroxylamine reductase (EC 1.7.-.-)
  hcr (PMI2111): NADH oxidoreductase hcr (EC 1.-.-.-)
Operon aceB-aceA-aceK
  Site:  at -64 (score 4.2)
  aceB (PMI2764): Malate synthase (EC 2.3.3.9)
  aceA (PMI2763): Isocitrate lyase (EC 4.1.3.1)
  aceK (PMI2762): Isocitrate dehydrogenase phosphatase (EC 2.7.11.5)/kinase (EC 3.1.3.-)
Operon sdhC-sdhD-sdhA-sdhB
  Site: TTGTGAAAAAACAA at -2 (score 4)
  sdhC (PMI0565): Succinate dehydrogenase cytochrome b-556 subunit
  sdhD (PMI0566): Succinate dehydrogenase hydrophobic membrane anchor protein
  sdhA (PMI0567): Succinate dehydrogenase flavoprotein subunit (EC 1.3.99.1)
  sdhB (PMI0568): Succinate dehydrogenase iron-sulfur protein (EC 1.3.99.1)
Operon yfiD
  Sites: TTGATTTAAAACAA at -180 (score 5.2); TTGATATTTATCAA at -127 (score 5.1)
  yfiD (PMI1898): Stress-induced alternate pyruvate formate-lyase subunit
Operon glnK-amtB
  Site: ATGAAATATATCAT at 0 (score 3.8)
  glnK (PMI0126): Nitrogen assimilation regulatory protein
  amtB (PMI0127): Ammonium transporter
Operon atpI-atpB-atpE-atpF-atpH-atpA-atpG-atpD-atpC
  Site:  at -130 (score 4)
  atpI (PMI3057): ATP synthase protein I
  atpB (PMI3058): ATP synthase A chain (EC 3.6.3.14)
  atpE (PMI3059): ATP synthase C chain (EC 3.6.3.14)
  atpF (PMI3060): ATP synthase B chain (EC 3.6.3.14)
  atpH (PMI3061): ATP synthase delta chain (EC 3.6.3.14)
  atpA (PMI3062): ATP synthase alpha chain (EC 3.6.3.14)
  atpG (PMI3063): ATP synthase gamma chain (EC 3.6.3.14)
  atpD (PMI3064): ATP synthase beta chain (EC 3.6.3.14)
  atpC (PMI3065): ATP synthase epsilon chain (EC 3.6.3.14)
Operon feoA-feoB-feoC
  Site: TTGATGTACATCAA at -190 (score 5.2)
  feoA (PMI2920): Ferrous iron transport protein A
  feoB (PMI2921): Ferrous iron transport protein B
  feoC (PMI2922): Ferrous iron-sensisng transcriptional regulator FeoC, FeoC family
Operon ompW
  Site: TTGATGTGGATCAA at -164 (score 4.8)
  ompW (PMI1350): outer membrane protein W; colicin S4 receptor; putative transporter
Operon glpT-glpQ
  Sites: TTGATAATGAGCAA at -287 (score 4); TTGTTTAATATCAA at -45 (score 4.9)
  glpT (PMI3591): Glycerol-3-phosphate transporter
  glpQ (PMI3590): Glycerophosphoryl diester phosphodiesterase, periplasmic (EC 3.1.4.46)
Operon nirB-nirD-cysG
  Site: TTGATATTCATCAA at -72 (score 5.1)
  nirB (PMI1479): Nitrite reductase, large subunit (EC 1.7.1.4)
  nirD (PMI1478): Nitrite reductase, small subunit (EC 1.7.1.4)
  cysG (PMI1477): Siroheme synthase / Precorrin-2 oxidase (EC 1.3.1.76) / Sirohydrochlorin ferrochelatase (EC 4.99.1.4) / Uroporphyrinogen-III methyltransferase (EC 2.1.1.107)
Operon dcuA
  Site: TTTAATTATCTCAA at -26 (score 3.7)
  dcuA (PMI2547): Anaerobic C4-dicarboxylate transporter
Operon dcuC
  Site: TTGATATATGTCAT at -127 (score 4.5)
  dcuC (PMI0652): C4-dicarboxylate transporter DcuC (TC 2.A.61.1.1)
Operon ackA
  Site: TTGATGATTGGCAA at -165 (score 3.7)
  ackA (PMI1771): Acetate kinase (EC 2.7.2.1)
Operon adhE
  Site: GTGATGTAGATCAC at -242 (score 3.8)
  adhE (PMI1486): Alcohol dehydrogenase (EC 1.1.1.1); Acetaldehyde dehydrogenase (EC 1.2.1.10)
Operon glpA-glpB-glpC
  Site: TTGCTCATTATCAA at -107 (score 4.2)
  glpA (PMI3592): Anaerobic glycerol-3-phosphate dehydrogenase subunit A (EC 1.1.5.3)
  glpB (PMI3593): Anaerobic glycerol-3-phosphate dehydrogenase subunit B (EC 1.1.5.3)
  glpC (PMI3594): Anaerobic glycerol-3-phosphate dehydrogenase subunit C (EC 1.1.5.3)
Operon ydeJ
  Site: TCGAGGTGAAACAA at -19 (score 3.5)
  ydeJ (PMI0374): Competence/damage-inducible protein CinA
Operon caiF
  Site: TTGTTGTTTATAAA at -313 (score 4)
  caiF (PMI2660): Transcriptional activatory protein CaiF
Operon frdA-frdB-frdC-frdD
  Site:  at -208 (score 4)
  frdA (PMI3588): Succinate dehydrogenase flavoprotein subunit (EC 1.3.99.1)
  frdB (PMI3587): Succinate dehydrogenase iron-sulfur protein (EC 1.3.99.1)
  frdC (PMI3586): Fumarate reductase subunit C
  frdD (PMI3585): Fumarate reductase subunit D
Operon purM-purN
  Site: TTGATATTGATCAA at -148 (score 5)
  purM (PMI1575): Phosphoribosylformylglycinamidine cyclo-ligase (EC 6.3.3.1)
  purN (PMI1576): Phosphoribosylglycinamide formyltransferase (EC 2.1.2.2)
Operon caiT-caiA-caiB-caiC
  Site: TTGATTATGATAAA at -118 (score 4.2)
  caiT (PMI2654): L-carnitine/gamma-butyrobetaine antiporter
  caiA (PMI2655): Crotonobetainyl-CoA dehydrogenase (EC 1.3.99.-)
  caiB (PMI2656): Crotonobetainyl-CoA:carnitine CoA-transferase (EC 2.8.3.-)
  caiC (PMI2657): Crotonobetaine carnitine-CoA ligase (EC 6.3.2.-)
Operon narK-narG-narH-narJ-narI
  Site:  at -73 (score 4.3)
  narK (PMI3570): Nitrate/nitrite antiporter
  narG (PMI3571): Respiratory nitrate reductase alpha chain (EC 1.7.99.4)
  narH (PMI3572): Respiratory nitrate reductase beta chain (EC 1.7.99.4)
  narJ (PMI3573): Respiratory nitrate reductase delta chain (EC 1.7.99.4)
  narI (PMI3574): Respiratory nitrate reductase gamma chain (EC 1.7.99.4)
Operon gltB-gltD
  Sites: TTATCTAACATCAA at -353 (score 3.7); TTTTTATTTATCAA at -252 (score 4.1)
  gltB (PMI3677): Glutamate synthase [NADPH] large chain (EC 1.4.1.13)
  gltD (PMI3676): Glutamate synthase [NADPH] small chain (EC 1.4.1.13)
Operon dcuB
  Site: TTGTTTTTTTGCAA at -78 (score 3.4)
  dcuB (PMI0389): C4-dicarboxylate transporter DcuB
Operon ydhY-ydhV-ydhW-ydhX-ydhU-ydhT
  Site: TTTATATACAACGA at -92 (score 3.7)
  ydhY (PMI0070): Predicted oxidoreductase, Fe-S subunit
  ydhV (PMI0069): Predicted oxidoreductase subunit
  ydhW (PMI0068): Predicted oxidoreductase subunit
  ydhX (PMI0067): Predicted oxidoreductase, Fe-S subunit
  ydhU (PMI0066): Predicted oxidoreductase subunit
  ydhT (PMI0065): Predicted oxidoreductase subunit
Operon aer
  Site: TTGAGATATCTCAT at -37 (score 3.8)
  aer (PMI2813): Aerotaxis sensor receptor
Operon ansB
  Site: TTGATTTTAAATAA at -139 (score 4.2)
  ansB (PMI0708): L-asparaginase (EC 3.5.1.1)
Operon pstS-pstC-pstA-pstB-phoU
  Site: TTGATAGATGTCGA at -46 (score 4)
  pstS (PMI2893): Phosphate ABC transporter, periplasmic phosphate-binding protein PstS (TC 3.A.1.7.1)
  pstC (PMI2894): Phosphate transport system permease protein PstC (TC 3.A.1.7.1)
  pstA (PMI2895): Phosphate transport system permease protein PstA (TC 3.A.1.7.1)
  pstB (PMI2896): Phosphate transport ATP-binding protein PstB (TC 3.A.1.7.1)
  phoU (PMI2897): Phosphate transport system regulatory protein PhoU
Operon pdhR-aceE-aceF-lpdA
  Sites: ATGTGTTTAATCAA at -245 (score 4); ATGATTTCGCTCAA at -134 (score 4.2)
  pdhR (PMI2047): Pyruvate dehydrogenase complex transcriptional regulator PdhR, GntR family
  aceE (PMI2046): Pyruvate dehydrogenase E1 component (EC 1.2.4.1)
  aceF (PMI2045): Dihydrolipoamide acetyltransferase component of pyruvate dehydrogenase complex (EC 2.3.1.12)
  lpdA (PMI2044): Dihydrolipoamide dehydrogenase of pyruvate dehydrogenase complex (EC 1.8.1.4)
Operon nrdD-nrdG
  Site: TTGATTTAGATCAG at -184 (score 4.9)
  nrdD (PMI3451): Ribonucleotide reductase of class III (anaerobic), large subunit (EC 1.17.4.2)
  nrdG (PMI3450): Ribonucleotide reductase of class III (anaerobic), activating protein (EC 1.97.1.4)
Operon ndh
  Site: TTGATATAAATCAA at -153 (score 5.5)
  ndh (PMI0875): NADH dehydrogenase (EC 1.6.99.3)
Operon focA-pflB
  Sites: TTATTATTAATCAA at -159 (score 4.1); ATGATCCATATCAA at -85 (score 4.5)
  focA (PMI0706): Formate efflux transporter (TC 2.A.44 family)
  pflB (PMI0705): Pyruvate formate-lyase (EC 2.3.1.54)
Operon hyfA-hyfB-hycD-hyfD-hyfE-hyfF-hyfG-hyfH-hyfI-hyfJ
  Site: TTGATTTTTAACAA at -114 (score 4.9)
  hyfA (PMI2528): Hydrogenase-4 component A (EC 1.-.-.-)
  hyfB (PMI2527): Hydrogenase-4 component B (EC 1.-.-.-) / Formate hydrogenlyase subunit 3
  hycD (PMI2526): Hydrogenase-4 component C (EC 1.-.-.-)
  hyfD (PMI2525): Hydrogenase-4 component D (EC 1.-.-.-)
  hyfE (PMI2524): Hydrogenase-4 component E (EC 1.-.-.-)
  hyfF (PMI2523): Hydrogenase-4 component F (EC 1.-.-.-)
  hyfG (PMI2522): Hydrogenase-4 component G (EC 1.-.-.-)
  hyfH (PMI2521): Hydrogenase-4 component H (EC 1.-.-.-)
  hyfI (PMI2520): Hydrogenase-4 component I (EC 1.-.-.-)
  hyfJ (PMI2519): Hydrogenase-4 component J (EC 1.-.-.-)
Operon pepT
  Site: TTGATTTAATTAAT at -92 (score 3.7)
  pepT (PMI0882): Tripeptide aminopeptidase (EC 3.4.11.4)
Operon aspA-dcuA
  Site: ATGAGATAGATCAC at -202 (score 3.7)
  aspA (PMI2546): Aspartate ammonia-lyase (EC 4.3.1.1)
  dcuA (PMI2547): C4-dicarboxylate transporter DcuA
Operon cyoA-cyoB-cyoC-cyoD-cyoE
  Site: ATGAAATACATAAA at 9 (score 3.6)
  cyoA (PMI0108): Cytochrome O ubiquinol oxidase subunit II (EC 1.10.3.-)
  cyoB (PMI0107): Cytochrome O ubiquinol oxidase subunit I (EC 1.10.3.-)
  cyoC (PMI0106): Cytochrome O ubiquinol oxidase subunit III (EC 1.10.3.-)
  cyoD (PMI0105A): Cytochrome O ubiquinol oxidase subunit IV (EC 1.10.3.-)
  cyoE (PMI0105): Heme O synthase, protoheme IX farnesyltransferase (EC 2.5.1.-) COX10-CtaB
Operon moeA-moeB
  Site: TTAAAATACAACAA at -182 (score 3.7)
  moeA (PMI0637): Molybdopterin biosynthesis protein MoeA
  moeB (PMI0636): Molybdopterin biosynthesis protein MoeB
Operon pfkA
  Site: TTAATGCGCATCAA at -194 (score 3.7)
  pfkA (PMI3203): 6-phosphofructokinase (EC 2.7.1.11)
Operon hyfR
  Site: TTGATATAAATTTA at -64 (score 3.9)
  hyfR (PMI3580): Formate hydrogenlyase transcriptional activator
Operon gdhA
  Site: TTTAGTGAGGTCAA at -176 (score 3.6)
  gdhA (PMI3008): NADP-specific glutamate dehydrogenase (EC 1.4.1.4)
Operon sodA
  Sites: TTTATTTAAAATAA at -164 (score 3.8); ATGATTTTCATTAA at -85 (score 4)
  sodA (PMI3036): Manganese superoxide dismutase (EC 1.15.1.1)
Operon arcA
  Sites: ATTACATAAATCAA at -343 (score 4); TTGATATGTGTCAA at -282 (score 4.6)
  arcA (PMI3719): Aerobic respiration control protein arcA
Operon ubiC-ubiA
  Site: TTGTTTTTTCTCAA at -163 (score 4.3)
  ubiC (PMI2753): Chorismate--pyruvate lyase (EC 4.1.3.40)
  ubiA (PMI2752): 4-hydroxybenzoate polyprenyltransferase (EC 2.5.1.-)
Operon gnd
  Site: TTATTTCATGTCAA at -7 (score 3.7)
  gnd (PMI0655): 6-phosphogluconate dehydrogenase, decarboxylating (EC 1.1.1.44)
Operon soxR
  Sites: TTGTATTGGGACAA at -69 (score 3.4); TAGATTTTAATCGA at 16 (score 3.7)
  soxR (PMI2705): redox-sensitive transcriptional activator (MerR-family transcriptional regulator)
Operon fnr
  Site: TTGACACATATCAA at -40 (score 4.5)
  fnr (PMI1203): Fumarate and nitrate reduction regulatory protein
